MNXR203954: reaction in the MetaNetX namespace

Reaction: 3-S-hydroxy-pravastatin-tetranor-CoA [side 1] = 3-S-hydroxy-pravastatin-tetranor-CoA [side 2]
Mass and charge balanced. Transport between compartments.
Compounds:
- 3-S-hydroxy-pravastatin-tetranor-CoA (MNXM1581191; vmhM:3hpvstetcoa), C40H59N7NaO21P3S, charge -4, SMILES CC(O)C(C)C(=O)OC1CC(O)C=C2C=CC(C)C(CCC(=O)SCCN=C([O-])CCN=C([O-])C(O)C(C)(C)COP(=O)(O)OP(=O)(O)OCC3OC(N4C=NC5=C(N)N=CN=C54)C(O)C3OP(=O)([O-])[O-])C21.[H].[Na]

The same reaction in each source database:
- VMH 3HPVSTETCOAitm: 3-S-hydroxy-pravastatin-tetranor-CoA [mitochondrion] => 3-S-hydroxy-pravastatin-tetranor-CoA [cytosol]
- VMH 3HPVSTETCOAitx: 3-S-hydroxy-pravastatin-tetranor-CoA [peroxisome] => 3-S-hydroxy-pravastatin-tetranor-CoA [cytosol]
